MNXR183005: reaction in the MetaNetX namespace

Reaction: phosphatidylethanolamine + (GlcN)1(Ino(acyl)-P)1(Man)4(EtN)1(P)1 = (GlcN)1(Ino(acyl)-P)1(Man)4(EtN)2(P)2 + 1,2-Diacyl-sn-glycerol
Not balanced or not checked.
Compounds:
- phosphatidylethanolamine (MNXM115; chebi:16038), C7H12NO8P*2, charge 0, SMILES [*]C(=O)OCC(COP(=O)(O)OCCN)OC([*])=O
- (GlcN)1(Ino(acyl)-P)1(Man)4(EtN)1(P)1 (MNXM174062; seedM:cpd21595)
- (GlcN)1(Ino(acyl)-P)1(Man)4(EtN)2(P)2 (MNXM174063; seedM:cpd21596)
- 1,2-Diacyl-sn-glycerol (MNXM738571; seedM:cpd11423), C5H6O5*2, charge 0, SMILES [*]C(=O)OCC(CO)OC([*])=O

The same reaction in each source database:
- ModelSEED rxn39532: Phosphatidylethanolamine + (GlcN)1(Ino(acyl)-P)1(Man)4(EtN)1(P)1 = 1,2-Diacyl-sn-glycerol + (GlcN)1(Ino(acyl)-P)1(Man)4(EtN)2(P)2
